MNXR200317: reaction in the MetaNetX namespace

Reaction: chrysophanol anthrone (MNXM1560035) + a holo acp domain within a [polyketide synthase] (MNXM3339) + NADP(+) (MNXM5) + 3 H2O (WATER) = a 3,5,7,9,11,13,15-hepta-oxo-hexadecanoyl-[PKS-acp] (MNXM65334) + NADPH (MNXM738702)
Mass and charge balanced.

The same reaction in each source database:
- MetaCyc RXN-23829: a 3,5,7,9,11,13,15-hepta-oxo-hexadecanoyl-[PKS-acp] + NADPH => chrysophanol anthrone + a holo acp domain within a [polyketide synthase] + NADP+ + 3 H2O
